Pathway figure: Glutamate-mediated, calcium-related signaling in glioma progression
Paper: Pathway analysis of glutamate-mediated, calcium-related signaling in glioma progression. Zhe Pei, et al. Biochem Pharmacol. ;176:113814-113814. PMC8403340, F4

Caption: Hypothetic model of glutamate-induced consecutive activation that potentially stimulate glioma growth. GluRs and calcium influx participate in the consecutive processes that could form a positive feedback circuit to potentiate the glutamatergic effects in glioma cells. Activation of GluRs further increases calcium influx.
